Bungarotoxins
Mus musculus, Comparative Toxicogenomics Database, MeSH D002038

Bungarotoxins binds to protein:
- Chrna7 (PMID 9037516)

Interactions in context:
- [Bungarotoxins results in decreased activity of CHRNA7 protein] which results in decreased susceptibility to Nicotine (PMID 24380835)
- CHRNA7 protein binds to Bungarotoxins (PMID 9495872)

Effects on cell and tissue processes:
- Bungarotoxins results in decreased cellular response to nicotine, in Foot, Muscles (PMID 32691075)
- [Bungarotoxins binds to and results in decreased activity of CHRNA7 protein] inhibits the reaction [Nicotine results in increased excitatory postsynaptic potential], in Amygdala, Neurons (PMID 18272879)
- Bungarotoxins inhibits the reaction [Nicotine inhibits the reaction [[KNG1 protein modified form binds to and results in increased activity of BDKRB2 protein] which affects positive regulation of relaxation of smooth muscle]], in Trachea (PMID 24380835)
